Reaction: L-alanine + a sulfurated [sulfur carrier] = L-cysteine + an unsulfurated [sulfur carrier]
Not balanced or not checked.
Compounds:
- L-alanine (MNXM1105732; chebi:57972), C3H7NO2, charge 0, SMILES C[C@H]([NH3+])C(=O)[O-]
- a sulfurated [sulfur carrier] (MNXM162398; metacycM:Sulfurated-Sulfur-Acceptors), H4S*, charge 0, SMILES [H]S[*]([H])([H])[H]
- L-cysteine (MNXM738068; chebi:35235), C3H7NO2S, charge 0, SMILES [NH3+][C@@H](CS)C(=O)[O-]
- an unsulfurated [sulfur carrier] (MNXM96151; metacycM:Unsulfurated-Sulfur-Acceptors), H4*, charge 0, SMILES [H][*]([H])([H])[H]

The same reaction in each source database:
- MetaCyc: L-cysteine + an unsulfurated [sulfur carrier] => L-alanine + a sulfurated [sulfur carrier]
- ModelSEED: L-Cysteine + Unsulfurated-Sulfur-Acceptors = L-Alanine + Sulfurated-Sulfur-Acceptors

Names: cysteine desulfurase
EC numbers: 2.8.1.7 (cysteine desulfurase)
Source identifiers: MetaCyc RXN-12588, ModelSEED rxn45384
MetaNetX MNXR117647
